A drug

Properties:
* Formula: C18H17Cl2FN4OS
* Exact mass: 426.0484
* Mol weight: 427.32

Efficacy:
* Antineoplastic, AKT serine/threonine kinase inhibitor

Targets:
* AKT (PKB)

Pathways of the targets:
* PI3K-Akt signaling pathway (hsa04151)
* Apoptosis (hsa04210)
* Pathways in cancer (hsa05200)
* Proteoglycans in cancer (hsa05205)

The drug described above: Afuresertib (USAN/INN)
KEGG drug D10381

Classification:
* Target-based classification of drugs > Protein kinases > Serine/threonine kinases > AGC group > AKT (PKB)

Comment:
* Treatment of hematologic cancers
* Chemical structure group: DG01408

Cross-references:
* CAS: 1047644-62-1
* PubChem: 172232474
